Pathway figure: Community detection in the lung disease graph
Paper: Cartography of Pathway Signal Perturbations Identifies Distinct Molecular Pathomechanisms in Malignant and Chronic Lung Diseases. Arsen Arakelyan, et al. Front Genet. 2016;7:79. PMC4859092, Figure 8
Automatic matches of the figure's words to Homo sapiens gene names (unchecked): BAS, HP, DIP, COPD

Caption: Community detection in the lung disease graph. Each color represents one community, which gathers diseases with the highest pairwise similarity in pathway deregulation states (see also Table ). The graph layout is generated with Fruchterman–Reingold algorithm where edge length is inversely correlated with node connectivity.
